An enzyme class
Reactions measured:
- NAD+ + Testosterone <-> NADH + H+ + Androst-4-ene-3,17-dione
- NADP+ + Testosterone <-> H+ + NADPH + Androst-4-ene-3,17-dione
- NAD+ + 20alpha-Hydroxy-4-pregnen-3-one <-> NADH + H+ + Progesterone
- NAD+ + Estradiol-17beta <-> NADH + H+ + Estrone
- NADP+ + Estradiol-17beta <-> H+ + NADPH + Estrone
- NAD+ + 1-Propanol <-> NADH + H+ + Propanal
- NAD+ + 5alpha-Androstane-3alpha-ol-17-one <-> NADH + H+ + 5alpha-Androstane-3,17-dione
- NAD+ + Cortisol <-> NADH + H+ + Cortisone
- NAD+ + 17alpha,20alpha-Dihydroxypregn-4-en-3-one <-> NADH + H+ + 17alpha-Hydroxyprogesterone
- NAD+ + Androst-5-ene-3beta,17beta-diol <-> NADH + H+ + 3beta-Hydroxyandrost-5-en-17-one
- NADP+ + Androst-5-ene-3beta,17beta-diol <-> H+ + NADPH + 3beta-Hydroxyandrost-5-en-17-one
- NAD+ + 3alpha-Hydroxy-5beta-androstan-17-one <-> NADH + H+ + 5beta-Androstane-3,17-dione
- NAD+ + 3alpha-Hydroxy-5beta-pregnane-20-one <-> NADH + H+ + 5beta-Pregnane-3,20-dione
- NADH + H+ + 5alpha-Androstane-17beta-ol-3-one <-> NAD+ + 5alpha-Androstane-3alpha,17beta-diol
- NADH + H+ + Cyclohex-2-enone <-> NAD+ + Cyclohex-2-en-1-ol
- NAD+ + (S)-Indan-1-ol <-> NADH + H+ + Indanone
- NADH + H+ + p-Nitrobenzaldehyde <-> NAD+ + p-Nitrobenzyl alcohol
- NADH + H+ + 9,10-Phenanthroquinone <-> NAD+ + Phenanthrene-9,10-diol
- NADH + H+ + Prostaglandin D2 <-> NAD+ + 9alpha,11beta-Prostaglandin F2
- NADH + H+ + 4-Chlorobenzaldehyde <-> NAD+ + p-Chlorobenzyl alcohol
- H+ + NADPH + 4-Chlorobenzaldehyde <-> NADP+ + p-Chlorobenzyl alcohol
- NADH + H+ + 5alpha-Androstane-3alpha-ol-17-one <-> NAD+ + 5alpha-Androstane-3alpha,17beta-diol
- NAD+ + 5alpha-Androstane-17beta-ol-3-one <-> NADH + H+ + 5alpha-Androstane-3,17-dione
- NAD+ + 5beta-Androstane-3alpha,17beta-diol <-> NADH + H+ + 3alpha-Hydroxy-5beta-androstan-17-one
- NAD+ + 5beta-Androstane-17beta-ol-3-one <-> NADH + H+ + 5beta-Androstane-3,17-dione
- NADH + H+ + 21-Dehydrocortisol <-> NAD+ + Cortisol
- H+ + NADPH + 6-tert-Butyl-2,3-epoxy-5-cyclohexene-1,4-dione <-> NADP+ + 6-tert-Butyl-2,3-epoxy-4(R)-hydroxy-5-cyclohexene-1-one
- H+ + NADPH + t-Butyl-p-benzoquinone <-> NADP+ + t-Butyl-p-hydrobenzoquinone
- NADH + H+ + 6-tert-Butyl-2,3-epoxy-5-cyclohexene-1,4-dione <-> NAD+ + 6-tert-Butyl-2,3-epoxy-4(R)-hydroxy-5-cyclohexene-1-one
- H+ + NADPH + 6-tert-Butyl-2,3-epoxy-5-cyclohexene-1,4-dione <-> NADP+ + 6-tert-Butyl-2,3-epoxy-4-hydroxy-5-cyclohexene-1-one
- NADP+ + (S)-(+)-1,2,3,4-Tetrahydro-1-naphthol <-> H+ + NADPH + (S)-(+)-2,3,4-Trihydro-1-naphtone
- NAD+ + (S)-(+)-1,2,3,4-Tetrahydro-1-naphthol <-> NADH + H+ + (S)-(+)-2,3,4-Trihydro-1-naphtone
- 2 NAD+ + trans-Cyclohexa-3,5-diene-1,2-diol <-> 2 NADH + 2 H+ + 2-Hydroxycyclohexa-3,5-diene-1-one
- NAD+ + alpha-3-Hydroxyhexobarbital <-> NADH + H+ + 3-Oxohexobarbital
- NAD+ + beta-3-Hydroxyhexobarbital <-> NADH + H+ + 3-Oxohexobarbital
- NAD+ + 9alpha,11alpha-Prostaglandin F2 <-> NADH + H+ + Prostaglandin D2
- NADH + H+ + Isatin <-> NAD+ + 2,3-Dihydroxyindole
- 2 NADH + 2 H+ + (1S)-(+)-Camphorquinone <-> 2 NAD+ + 1,7,7-trimethylbicyclo[2.2.1]heptane-2,3-diol
- 2 NADH + 2 H+ + (1R)-(-)-Camphorquinone <-> 2 NAD+ + 1,7,7-trimethylbicyclo[2.2.1]heptane-2,3-diol
- NADH + H+ + 6-tert-Butyl-2,3-epoxy-5-cyclohexene-1,4-dione <-> NAD+ + 6-tert-Butyl-2,3-epoxy-4-hydroxy-5-cyclohexene-1-one
- 2 NADH + 2 H+ + 2,3-Pentanedione <-> 2 NAD+ + 2,3-Pentanediol
- 2 NADH + 2 H+ + Dimethylglyoxal <-> 2 NAD+ + 2,3-Butanediol
- NAD+ + 20alpha-Hydroxy-5alpha-pregnan-3-one <-> NADH + H+ + 5alpha-Pregnane-3,20-dione
- NAD+ + 4-Androsten-3alpha-ol-17-one <-> NADH + H+ + Androst-4-ene-3,17-dione
- NADH + H+ + 4-Androsten-3alpha-ol-17-one <-> NAD+ + Androst-4-ene-3alpha,17beta-diol
- NADH + H+ + 5beta-Pregnane-3,20-dione <-> NAD+ + 20alpha-Hydroxy-5beta-pregnan-3-one
- NADH + H+ + 20alpha-Hydroxy-5beta-pregnan-3-one <-> NAD+ + Pregnanediol
- NADH + H+ + 16-Ketoestrone <-> NAD+ + 16-Hydroxyestrone

EC 1.1.1.51, 3(or 17)beta-hydroxysteroid dehydrogenase (SABIO-RK enzyme)
Other names: 3(or 17)beta-hydroxysteroid:NAD(P)+ oxidoreductase; beta-hydroxy steroid dehydrogenase; 17-ketoreductase; 17beta-hydroxy steroid dehydrogenase; 3beta-hydroxysteroid dehydrogenase; 17beta-hydroxy steroid dehydrogenase; 3beta-hydroxy steroid dehydrogenase
Class: Oxidoreductases > Acting on the CH-OH group of donors > With NAD(+) or NADP(+) as acceptor